Main pathway of feroptosis in SIMI
The Role of Mitochondrial Dysfunction and Inflammatory Response in the Pathogenesis of Sepsis-Induced Myocardial Injury: A Mechanistic Study. An-Bu Liu, et al. J Inflamm Res. 2025;18(NA). PMC12582404, F4

Main pathway of feroptosis in SIMI. Ferroptosis occurs through both exogenous (transport protein-dependent) and endogenous (enzyme-regulated) pathways. In the exogenous pathway, cysteine is transported into the cell via the System Xc- transporter, where it participates in the synthesis of GSH. Inhibition of this pathway impedes GSH synthesis, reduces the activity of the membrane lipid repair enzyme GPX4, and decreases the cell’s antioxidant capacity, thereby promoting ferroptosis. Additionally, iron enters the cell through transferrin, elevating intracellular iron levels and triggering ferroptosis. The endogenous/enzyme-regulated pathway is primarily mediated by intracellular antioxidant enzymes, such as GPX4. Black colored arrows present for direct processes. Black colored dotted squared box present for mitochondrial dysfunction process or labile iron pool

Automatic matches of the figure's words to Homo sapiens gene names (unchecked): SLC7A11, SLC3A2, GLS2, GPX4, SIRT1
